Organism: Pseudomonas aeruginosa PAO1
Location: Cytoplasmic
General function: regulation of transcription, DNA-templated
Specific function: DNA binding, sequence-specific DNA binding transcription factor activity

Protein: probable transcriptional regulator (PA0275)